SynGO synapse annotation of Scamp1
GO-CAM causal activity model. Organism: Rattus norvegicus.
Rationale: Immunoblotting analysis of subcellular fractions from rat brain with antibodies to SCAMPs 1 and 5, and to the NMDA receptor as control. The sub fractionation allows to enrich crude synaptic vesicles (LP2 fraction), and from these, a highly purified synaptic vesicles fraction (SV fraction) can be obtained. Figure 6 demonstrates a massive enrichment of SCAMP1 in both the LP2 and SV samples, suggesting that the protein is localized to synaptic vesicles.. Experimental description: Immunoblotting analysis of subcellular fractions from rat brain.

Annotated activities:
1. activity of Scamp1 [cell fractionation, immunodetection assay, qualitative western immunoblotting: PMID 11050114]
   occurs in: synaptic vesicle membrane (part of brain) [PMID 11050114]

Gene products: Scamp1